Relations of Homo sapiens PRR3 in Comparative Toxicogenomics Database, through Pathway Commons
Pathway Commons computed the links between genes from records about chemicals. Many just mean that two genes share a chemical or a treatment in the cited papers.

PRR3 has its expression controlled by PPARA [PMID 19710929].
PRR3 is affected by 2-methylcholine [PMID 21179406]; Resveratrol [PMID 23557933]; Vincristine [PMID 23649840]; all-trans-retinoic acid [PMID 33167477]; atrazine [PMID 22378314, 31315571]; benzo[a]pyrene diol epoxide I [PMID 20382639]; calcitriol [PMID 21592394]; crocidolite asbestos [PMID 25351596]; cylindrospermopsin [PMID 24921660]; diazinon [PMID 22964155]; dicrotophos [PMID 28302478]; doxorubicin [PMID 29803840]; methotrexate [PMID 17400583]; ozone [PMID 35430440]; pirinixic acid [PMID 19710929]; quercitrin [PMID 25193878]; silicon dioxide [PMID 25351596]; sunitinib [PMID 31533062]; temozolomide [PMID 31758290]; testosterone [PMID 21592394]; urethane [PMID 28818685]; zinc sulfate [PMID 16330358].